superpathway of allantoin degradation in yeast (MetaCyc pathway)

5 reactions in ModelSEED biochemistry, ordered through shared intermediates.

1. H2O + (S)(+)-Allantoin <=> H+ + Allantoate
  (S)(+)-Allantoin amidohydrolase, rxn15334; EC 3.5.2.5
2. H2O + Allantoate <=> Urea + Ureidoglycolate
  Allantoate amidinohydrolase, rxn01746; EC 3.5.3.4; dG'0 0.9 +/- 0.0 kcal/mol (openTECR)
3. Ureidoglycolate <=> Glyoxalate + Urea
  (S)-ureidoglycolate urea-lyase (glyoxylate-forming), rxn00562; EC 4.3.2.3; dG'0 1.2 +/- 0.0 kcal/mol (openTECR)
4. H2O + ATP + CO2 + Urea <=> ADP + Phosphate + 2 H+ + Allophanate
  urea carboxylase, rxn12897; EC 6.3.4.6
5. H2O + 3 H+ + Allophanate => 2 CO2 + 2 NH3
  urea-1-carboxylate amidohydrolase, rxn00002; EC 3.5.1.54

Classes: Allantoin Degradation; Amine and Polyamine Degradation; Degradation/Utilization/Assimilation

Contains: allantoin degradation to glyoxylate I; allantoin degradation to ureidoglycolate I (urea producing); urea degradation I